Silicon Dioxide (part 3 of 5)
Mus musculus, Comparative Toxicogenomics Database, MeSH D012822

- 7-Ala-angiotensin (1-7) promotes the reaction [Silicon Dioxide results in increased expression of COL3A1 protein] (PMID 33007385)
- Captopril inhibits the reaction [Silicon Dioxide results in increased expression of COL3A1 protein] (PMID 33007385)
- goralatide inhibits the reaction [Silicon Dioxide results in increased expression of COL3A1 protein] (PMID 33007385)
- HECTD1 protein inhibits the reaction [Silicon Dioxide results in increased expression of COL3A1 protein] (PMID 34979141)
- HMGB1 protein promotes the reaction [[Silicon Dioxide results in increased secretion of HMGB1 protein] which results in increased expression of COL3A1 protein] (PMID 27616297)
- IL1B protein affects the reaction [Silicon Dioxide analog results in increased expression of COL3A1 mRNA] (PMID 25388157)
- LIAS protein promotes the reaction [Silicon Dioxide results in increased expression of COL3A1 mRNA] (PMID 32017981)
- Losartan inhibits the reaction [Silicon Dioxide results in increased expression of COL3A1 protein] (PMID 33007385)
- neo-gambogic acid inhibits the reaction [[Silicon Dioxide results in increased expression of HMGB1 protein] which results in increased expression of COL3A1 protein] (PMID 27616297)
- [Silicon Dioxide results in increased secretion of HMGB1 protein] which results in increased expression of COL3A1 protein (PMID 27616297)
- [Gold co-treated with Silicon Dioxide] results in increased secretion of CSF2 protein (PMID 22155353)
- [Gold co-treated with Silicon Dioxide] results in increased secretion of CSF3 protein (PMID 22155353)
- ferulic acid inhibits the reaction [Silicon Dioxide results in increased expression of CTGF protein] (PMID 33428986)
- Glycyrrhizic Acid inhibits the reaction [Silicon Dioxide results in increased expression of CTNNB1 protein] (PMID 39800143)
- MIR23C mRNA inhibits the reaction [Silicon Dioxide results in increased expression of CTNNB1 mRNA] (PMID 29216763)
- MIR23C mRNA inhibits the reaction [Silicon Dioxide results in increased expression of CTNNB1 protein] (PMID 29216763)
- [Lipopolysaccharides co-treated with Silicon Dioxide] results in increased secretion of CTSB protein (PMID 18604214)
- Dexamethasone inhibits the reaction [Silicon Dioxide results in increased expression of CXCL1 mRNA] (PMID 21414392)
- IL10 protein inhibits the reaction [[Silicon Dioxide co-treated with Lipopolysaccharides] results in increased secretion of CXCL1 protein] (PMID 22273745)
- IL17A protein affects the reaction [Silicon Dioxide results in increased expression of CXCL1 protein] (PMID 20421647)
- IL17R protein affects the reaction [Silicon Dioxide results in increased expression of CXCL1 protein] (PMID 20421647)
- [Silicon Dioxide co-treated with Lipopolysaccharides] results in increased secretion of CXCL1 protein (PMID 22273745)
- [titanium dioxide co-treated with Silicon Dioxide] results in increased expression of CXCL1 protein (PMID 19875681)
- [Gold co-treated with Silicon Dioxide] results in increased secretion of CXCL10 protein (PMID 22155353)
- GREM1 protein inhibits the reaction [Silicon Dioxide results in increased expression of CXCL10 protein] (PMID 27428020)
- [Gold co-treated with Silicon Dioxide] results in increased secretion of CXCL2 protein (PMID 22155353)
- IL17A protein affects the reaction [Silicon Dioxide results in increased expression of CXCL2 protein] (PMID 20421647)
- IL17R protein affects the reaction [Silicon Dioxide results in increased expression of CXCL2 protein] (PMID 20421647)
- erastin promotes the reaction [Silicon Dioxide results in increased expression of DDIT3 protein] (PMID 37075931)
- ferrostatin-1 inhibits the reaction [Silicon Dioxide results in increased expression of DDIT3 protein] (PMID 37075931)
- N-butyloxycarbonyl-methionyl-aspartyl-glycyl-cysteinyl-glutamyl-leucine inhibits the reaction [Silicon Dioxide results in increased expression of DDIT3 protein] (PMID 37075931)
- WNT5A protein promotes the reaction [Silicon Dioxide results in increased expression of DDIT3 protein] (PMID 37075931)
- ENTPD1 protein inhibits the reaction [Silicon Dioxide analog promotes the reaction [Lipopolysaccharides results in increased expression of IL1B protein]] (PMID 24685903)
- 2-(4-morpholinyl)-8-phenyl-4H-1-benzopyran-4-one inhibits the reaction [[Silicon Dioxide results in increased abundance of Silicon] which results in increased expression of FN1 protein] (PMID 39353502)
- GAS6 protein affects the reaction [Silicon Dioxide results in increased expression of FN1 protein] (PMID 31284023)
- [IL1B protein affects the expression of FN1 mRNA] which affects the susceptibility to Silicon Dioxide (PMID 23640035)
- IL1B protein affects the reaction [Silicon Dioxide analog results in increased expression of FN1 mRNA] (PMID 25388157)
- IL1B protein affects the reaction [Silicon Dioxide results in increased expression of FN1 mRNA] (PMID 23640035)
- MERTK protein affects the reaction [Silicon Dioxide results in increased expression of FN1 mRNA] (PMID 31284023)
- MERTK protein affects the reaction [Silicon Dioxide results in increased expression of FN1 protein] (PMID 31284023)
- MIR125A mRNA inhibits the reaction [Silicon Dioxide results in increased expression of FN1 protein] (PMID 30658076)
- MIR200C mRNA inhibits the reaction [Silicon Dioxide results in increased expression of FN1 protein] (PMID 29113749)
- MIR490 mRNA inhibits the reaction [Silicon Dioxide results in increased expression of FN1 protein] (PMID 33482250)
- necrostatin-1 inhibits the reaction [Silicon Dioxide results in increased expression of FN1 protein] (PMID 34843873)
- PINK1 protein inhibits the reaction [Silicon Dioxide results in increased expression of FN1 mRNA] (PMID 36309172)
- [Silicon Dioxide results in increased abundance of Silicon] which results in increased expression of FN1 protein (PMID 39353502)
- Vitamin D inhibits the reaction [Silicon Dioxide results in increased expression of FN1 protein] (PMID 30698894)
- [Gold co-treated with Silicon Dioxide] results in increased expression of FOS mRNA (PMID 22155353)
- Silicon Dioxide inhibits the reaction [Ovalbumin results in increased expression of FOXP3 mRNA] (PMID 38380914)
- MIR125A mRNA inhibits the reaction [Silicon Dioxide results in increased expression of FYN mRNA] (PMID 30658076)
- GAS6 gene mutant form inhibits the reaction [Silicon Dioxide results in decreased expression of LAMP1 mRNA] (PMID 33232774)
- GAS6 gene mutant form inhibits the reaction [Silicon Dioxide results in decreased expression of LAMP1 protein] (PMID 33232774)
- GAS6 gene mutant form inhibits the reaction [Silicon Dioxide results in decreased expression of MTOR protein modified form] (PMID 33232774)
- GAS6 gene mutant form inhibits the reaction [Silicon Dioxide results in increased expression of MAP1LC3B protein modified form] (PMID 33232774)
- GAS6 gene mutant form inhibits the reaction [Silicon Dioxide results in increased expression of MERTK mRNA] (PMID 33232774)
- GAS6 gene mutant form inhibits the reaction [Silicon Dioxide results in increased expression of MERTK protein] (PMID 33232774)
- GAS6 gene mutant form inhibits the reaction [Silicon Dioxide results in increased expression of SQSTM1 mRNA] (PMID 33232774)
- GAS6 gene mutant form inhibits the reaction [Silicon Dioxide results in increased expression of SQSTM1 protein] (PMID 33232774)
- GAS6 protein affects the reaction [Silicon Dioxide results in increased expression of IL1B protein] (PMID 31284023)
- GAS6 protein affects the reaction [Silicon Dioxide results in increased expression of SOCS1 mRNA] (PMID 31284023)
- GAS6 protein affects the reaction [Silicon Dioxide results in increased expression of SOCS1 protein] (PMID 31284023)
- GAS6 protein affects the reaction [Silicon Dioxide results in increased expression of TGFB1 mRNA] (PMID 31284023)
- GAS6 protein affects the reaction [Silicon Dioxide results in increased expression of TGFB1 protein] (PMID 31284023)
- GAS6 protein affects the reaction [Silicon Dioxide results in increased expression of TNF protein] (PMID 31284023)
- GAS6 protein affects the susceptibility to Silicon Dioxide (PMID 31284023)
- [Silicon Dioxide co-treated with Vitamin D] results in increased expression of GCLM mRNA (PMID 30698894)
- Acetylcysteine inhibits the reaction [Silicon Dioxide results in decreased expression of GPX1 mRNA] (PMID 39362619)
- Acetylcysteine inhibits the reaction [Silicon Dioxide results in decreased expression of GPX1 protein] (PMID 39362619)
- erastin promotes the reaction [Silicon Dioxide results in decreased expression of GPX4 protein] (PMID 37075931)
- ferrostatin-1 inhibits the reaction [Silicon Dioxide results in decreased expression of GPX4 protein] (PMID 37075931)
- N-butyloxycarbonyl-methionyl-aspartyl-glycyl-cysteinyl-glutamyl-leucine inhibits the reaction [Silicon Dioxide results in decreased expression of GPX4 protein] (PMID 37075931)
- WNT5A protein promotes the reaction [Silicon Dioxide results in decreased expression of GPX4 protein] (PMID 37075931)
- GREM1 protein inhibits the reaction [Silicon Dioxide results in increased expression of TNC mRNA] (PMID 27428020)
- Acetylcysteine inhibits the reaction [Silicon Dioxide results in increased expression of H2AX mRNA] (PMID 39362619)
- Acetylcysteine inhibits the reaction [Silicon Dioxide results in increased expression of H2AX protein] (PMID 39362619)
- HECTD1 protein inhibits the reaction [Silicon Dioxide results in decreased expression of PECAM1 protein] (PMID 34979141)
- 1,2-dioleoyl-sn-glycero-3-phosphoglycerol promotes the reaction [[Lipopolysaccharides results in increased susceptibility to Silicon Dioxide] which results in increased activity of HEXB protein] (PMID 36860548)
- [Lipopolysaccharides results in increased susceptibility to Silicon Dioxide] which results in increased activity of HEXB protein (PMID 36860548)
- 2-(4-morpholinyl)-8-phenyl-4H-1-benzopyran-4-one inhibits the reaction [Silicon Dioxide results in increased expression of HMGB1 protein] (PMID 27616297)
- Glycyrrhizic Acid inhibits the reaction [Silicon Dioxide results in increased expression of HMGB1 protein] (PMID 39800143)
- HMGB1 protein promotes the reaction [Silicon Dioxide results in increased secretion of HMGB1 protein] (PMID 27616297)
- HMGB1 protein promotes the reaction [[Silicon Dioxide results in increased secretion of HMGB1 protein] which results in increased expression of ZC3H12A protein] (PMID 27616297)
- neo-gambogic acid inhibits the reaction [Silicon Dioxide results in increased expression of HMGB1 protein] (PMID 27616297)
- neo-gambogic acid inhibits the reaction [[Silicon Dioxide results in increased expression of HMGB1 protein] which results in increased expression of ZC3H12A protein] (PMID 27616297)
- pyrazolanthrone inhibits the reaction [Silicon Dioxide results in increased expression of HMGB1 protein] (PMID 27616297)
- SB 203580 inhibits the reaction [Silicon Dioxide results in increased expression of HMGB1 protein] (PMID 27616297)
- SC 514 inhibits the reaction [Silicon Dioxide results in increased expression of HMGB1 protein] (PMID 27616297)
- [Silicon Dioxide results in increased secretion of HMGB1 protein] which results in increased expression of ZC3H12A protein (PMID 27616297)
- U 0126 inhibits the reaction [Silicon Dioxide results in increased expression of HMGB1 protein] (PMID 27616297)
- Acetylcysteine inhibits the reaction [Silicon Dioxide results in increased expression of HMOX1 mRNA] (PMID 39362619)
- Acetylcysteine inhibits the reaction [Silicon Dioxide results in increased expression of HMOX1 protein] (PMID 39362619)
- erastin promotes the reaction [Silicon Dioxide results in increased expression of HSPA5 protein] (PMID 37075931)
- [Silicon Dioxide results in increased abundance of Silicon] which results in decreased expression of ICAM1 mRNA (PMID 39353502)
- IL10 protein promotes the reaction [[Silicon Dioxide co-treated with Lipopolysaccharides] results in increased secretion of IFNG protein] (PMID 22273745)
- IL1B protein affects the reaction [Silicon Dioxide analog results in increased expression of IFNG mRNA] (PMID 25388157)
- IL1B protein affects the reaction [Silicon Dioxide results in increased secretion of IFNG protein] (PMID 23640035)
- [Silicon Dioxide co-treated with Lipopolysaccharides] results in increased secretion of IFNG protein (PMID 22273745)
- [Silicon Dioxide co-treated with Ovalbumin] results in increased expression of IFNG protein (PMID 38380914)
- LIAS protein promotes the reaction [Silicon Dioxide results in increased expression of IKBKB protein] (PMID 32017981)
- Dexamethasone promotes the reaction [Silicon Dioxide results in increased expression of IL10 mRNA] (PMID 21414392)
- [Gold co-treated with Silicon Dioxide] results in increased secretion of IL10 protein (PMID 22155353)
- IL10 gene mutant form inhibits the reaction [Silicon Dioxide results in increased expression of TGFB1 protein] (PMID 14975940)
- IL10 gene mutant form promotes the reaction [Silicon Dioxide results in increased abundance of Dinoprostone] (PMID 14975940)
- IL10 gene mutant form results in decreased susceptibility to Silicon Dioxide (PMID 14975940)
- IL10 protein inhibits the reaction [[Silicon Dioxide co-treated with Lipopolysaccharides] results in increased secretion of IL1B protein] (PMID 22273745)
- IL10 protein inhibits the reaction [[Silicon Dioxide co-treated with Lipopolysaccharides] results in increased secretion of IL6 protein] (PMID 22273745)
- IL10 protein promotes the reaction [[Silicon Dioxide co-treated with Lipopolysaccharides] results in increased secretion of IL10 protein] (PMID 22273745)
- [Silicon Dioxide co-treated with Lipopolysaccharides] results in increased secretion of IL10 protein (PMID 22273745)
- [Silicon Dioxide co-treated with Ovalbumin] results in decreased expression of IL10 mRNA (PMID 38380914)
- [Silicon Dioxide co-treated with Ovalbumin] results in decreased expression of IL10 protein (PMID 38380914)
- [Silicon Dioxide co-treated with Tetradecanoylphorbol Acetate co-treated with Ionomycin] results in decreased secretion of IL10 protein (PMID 38380914)
- IL12A gene mutant form promotes the reaction [Silicon Dioxide results in increased expression of and results in increased secretion of IL12B protein] (PMID 12193738)
- IL12A gene mutant form results in increased susceptibility to Silicon Dioxide (PMID 12193738)
- IL12B gene mutant form results in decreased susceptibility to Silicon Dioxide (PMID 12193738)
- IL12B protein affects the susceptibility to Silicon Dioxide (PMID 12193738)
- Silicon Dioxide results in increased expression of and results in increased secretion of IL12B protein (PMID 12193738)
- IL17A protein affects the reaction [Silicon Dioxide results in increased expression of IL1B protein] (PMID 20421647)
- IL17A protein affects the reaction [Silicon Dioxide results in increased expression of IL6 protein] (PMID 20421647)
- IL23A protein affects the reaction [Silicon Dioxide results in increased expression of IL17A] (PMID 20421647)
- IL23A protein affects the reaction [Silicon Dioxide results in increased expression of IL17A protein] (PMID 20421647)
- IL17R protein affects the reaction [Silicon Dioxide results in increased activity of MPO protein] (PMID 20421647)
- IL17R protein affects the reaction [Silicon Dioxide results in increased expression of IL1B protein] (PMID 20421647)
- IL17R protein affects the reaction [Silicon Dioxide results in increased expression of IL6 protein] (PMID 20421647)
- IL17R results in increased susceptibility to Silicon Dioxide (PMID 20421647)
- 3-(5-(2,3-dichlorophenyl)-1H-tetrazol-1-yl)methylpyridine inhibits the reaction [Silicon Dioxide analog results in increased secretion of IL18 protein] (PMID 27311643)
- Acetylcysteine inhibits the reaction [Silicon Dioxide analog results in increased secretion of IL18 protein] (PMID 27311643)
- diphenyleneiodonium inhibits the reaction [Silicon Dioxide analog results in increased secretion of IL18 protein] (PMID 27311643)
- [Chromium Alloys co-treated with titanium alloy (TiAl6V4) co-treated with titanium nitride co-treated with Silicon Dioxide] results in increased expression of IL1A protein (PMID 12168658)
- [Gold co-treated with Silicon Dioxide] results in increased secretion of IL1A protein (PMID 22155353)
- lipopolysaccharide, E coli O55-B5 promotes the reaction [[Chromium Alloys co-treated with titanium alloy (TiAl6V4) co-treated with titanium nitride co-treated with Silicon Dioxide] results in increased expression of IL1A protein] (PMID 12168658)
- 1,2-dioleoyl-sn-glycero-3-phosphoglycerol promotes the reaction [[Lipopolysaccharides results in increased susceptibility to Silicon Dioxide] which results in increased secretion of IL1B protein] (PMID 36860548)
- 3-(5-(2,3-dichlorophenyl)-1H-tetrazol-1-yl)methylpyridine inhibits the reaction [Silicon Dioxide analog promotes the reaction [Lipopolysaccharides results in increased expression of IL1B protein]] (PMID 24685903)
- 3-(5-(2,3-dichlorophenyl)-1H-tetrazol-1-yl)methylpyridine inhibits the reaction [Silicon Dioxide analog results in increased secretion of IL1B protein] (PMID 27311643)
- 3-beta-(2-(diethylamino)ethoxy)androst-5-en-17-one inhibits the reaction [[Lipopolysaccharides results in increased susceptibility to Silicon Dioxide] which results in increased secretion of IL1B protein] (PMID 36860548)
- Acetylcysteine inhibits the reaction [Silicon Dioxide analog results in increased secretion of IL1B protein] (PMID 27311643)
- Ascorbic Acid inhibits the reaction [Silicon Dioxide analog promotes the reaction [Lipopolysaccharides results in increased expression of IL1B protein]] (PMID 24685903)
- benzyloxycarbonyl-valyl-alanyl-aspartic acid analog inhibits the reaction [Silicon Dioxide results in increased secretion of IL1B protein] (PMID 18403674)
- CA 074 methyl ester inhibits the reaction [[Lipopolysaccharides co-treated with Silicon Dioxide] results in increased secretion of IL1B protein] (PMID 18604214)
- [Chromium Alloys co-treated with titanium alloy (TiAl6V4) co-treated with titanium nitride co-treated with Silicon Dioxide] results in increased expression of IL1B protein (PMID 12168658)
- Cytochalasin D inhibits the reaction [[Lipopolysaccharides co-treated with Silicon Dioxide] results in increased cleavage of and results in increased secretion of IL1B protein] (PMID 18604214)
- Dexamethasone inhibits the reaction [Silicon Dioxide results in increased expression of IL1B mRNA] (PMID 21414392)
- diphenyleneiodonium inhibits the reaction [Silicon Dioxide analog promotes the reaction [Lipopolysaccharides results in increased expression of IL1B protein]] (PMID 24685903)
- diphenyleneiodonium inhibits the reaction [Silicon Dioxide analog results in increased secretion of IL1B protein] (PMID 27311643)
- ferulic acid inhibits the reaction [Silicon Dioxide results in increased expression of IL1B protein] (PMID 33428986)
- [Gold co-treated with Silicon Dioxide] results in increased secretion of IL1B protein (PMID 22155353)
- [IL1B protein affects the expression of TGFB1 mRNA] which affects the susceptibility to Silicon Dioxide (PMID 23640035)
- IL1B protein affects the reaction [Silicon Dioxide analog results in increased expression of IL6 mRNA] (PMID 25388157)
- IL1B protein affects the reaction [Silicon Dioxide analog results in increased expression of TGFB1 mRNA] (PMID 25388157)
- IL1B protein affects the reaction [Silicon Dioxide analog results in increased expression of TNF mRNA] (PMID 25388157)
- IL1B protein affects the reaction [Silicon Dioxide results in increased expression of TGFB1 mRNA] (PMID 23640035)
- IL1B protein affects the reaction [Silicon Dioxide results in increased secretion of IL4 protein] (PMID 23640035)
- IL1B protein affects the reaction [Silicon Dioxide results in increased secretion of TNF protein] (PMID 23640035)
- IL1B protein affects the susceptibility to Silicon Dioxide (PMID 23640035)
- lipopolysaccharide, E coli O55-B5 promotes the reaction [[Chromium Alloys co-treated with titanium alloy (TiAl6V4) co-treated with titanium nitride co-treated with Silicon Dioxide] results in increased expression of IL1B protein] (PMID 12168658)
- [Lipopolysaccharides co-treated with Silicon Dioxide] results in increased secretion of and results in increased cleavage of IL1B protein (PMID 18604214)
- [Lipopolysaccharides results in increased susceptibility to Silicon Dioxide] which results in increased secretion of IL1B protein (PMID 36860548)
- MERTK protein affects the reaction [Silicon Dioxide results in increased expression of IL1B protein] (PMID 31284023)
- NLRP3 protein affects the reaction [[Lipopolysaccharides co-treated with Silicon Dioxide] results in increased secretion of and results in increased cleavage of IL1B protein] (PMID 18604214)
- NLRP3 protein affects the reaction [Silicon Dioxide results in increased secretion of IL1B protein] (PMID 18403674)
- PINK1 protein inhibits the reaction [Silicon Dioxide results in increased expression of IL1B mRNA] (PMID 36309172)
- PINK1 protein inhibits the reaction [Silicon Dioxide results in increased expression of IL1B protein] (PMID 36309172)
- PYCARD protein affects the reaction [[Lipopolysaccharides co-treated with Silicon Dioxide] results in increased secretion of and results in increased cleavage of IL1B protein] (PMID 18604214)
- PYCARD protein affects the reaction [Silicon Dioxide results in increased secretion of IL1B protein] (PMID 18403674)
- Silicon Dioxide analog promotes the reaction [Lipopolysaccharides results in increased secretion of IL1B protein] (PMID 27311643)
- [Silicon Dioxide co-treated with Lipopolysaccharides] results in increased expression of IL1B mRNA (PMID 22273745)
- [Silicon Dioxide co-treated with Lipopolysaccharides] results in increased secretion of IL1B protein (PMID 22273745)
- [Silicon Dioxide co-treated with Ovalbumin] results in increased expression of IL1B mRNA (PMID 38380914)
- IL1R1 protein affects the susceptibility to Silicon Dioxide (PMID 18604214)
- IL6RA mRNA affects the reaction [Silicon Dioxide results in increased expression of IL4 mRNA] (PMID 20490462)
- IL6RA mRNA affects the reaction [Silicon Dioxide results in increased expression of IL5 mRNA] (PMID 20490462)
- ferulic acid inhibits the reaction [Silicon Dioxide results in increased expression of IL6 protein] (PMID 33428986)
- [Gold co-treated with Silicon Dioxide] results in increased secretion of IL6 protein (PMID 22155353)
- IL6RA mRNA affects the reaction [Silicon Dioxide results in increased expression of IL6 mRNA] (PMID 20490462)
- MARCO affects the reaction [Silicon Dioxide results in increased expression of IL6 protein] (PMID 19151164)
- MIR23C mRNA inhibits the reaction [Silicon Dioxide results in increased expression of IL6 protein] (PMID 29216763)
- necrostatin-1 inhibits the reaction [Silicon Dioxide results in increased expression of IL6 protein] (PMID 34843873)
- [Silicon Dioxide co-treated with Lipopolysaccharides] results in increased expression of IL6 mRNA (PMID 22273745)
- [Silicon Dioxide co-treated with Lipopolysaccharides] results in increased secretion of IL6 protein (PMID 22273745)
- Vitamin D inhibits the reaction [Silicon Dioxide results in increased expression of IL6 mRNA] (PMID 30698894)
- IL6RA mRNA affects the reaction [Silicon Dioxide results in increased expression of SOCS3 mRNA] (PMID 20490462)
- IL6RA mRNA affects the reaction [Silicon Dioxide results in increased expression of STAT3 mRNA] (PMID 20490462)
- IL6RA protein affects the susceptibility to Silicon Dioxide (PMID 20490462)
- MERTK gene mutant form inhibits the reaction [Silicon Dioxide results in decreased expression of LAMP1 protein] (PMID 33232774)
- [Silicon Dioxide co-treated with Ovalbumin] results in increased expression of LCN2 protein (PMID 38380914)
- [Silicon Dioxide results in increased abundance of Silicon] which results in increased expression of LGALS3 protein (PMID 39353502)
- [LIAS protein co-treated with Silicon Dioxide] results in increased expression of SOD2 mRNA (PMID 32017981)
- LIAS protein inhibits the reaction [Silicon Dioxide results in decreased expression of NFE2L2 mRNA] (PMID 32017981)
- LIAS protein inhibits the reaction [Silicon Dioxide results in decreased expression of NFE2L2 protein] (PMID 32017981)
- LIAS protein inhibits the reaction [Silicon Dioxide results in decreased expression of NFKBIB protein] (PMID 32017981)
- LIAS protein promotes the reaction [Silicon Dioxide results in increased expression of RELA protein] (PMID 32017981)
- LIAS protein promotes the reaction [Silicon Dioxide results in increased expression of SERPINE1 protein] (PMID 32017981)
